Tetrahydrofolate interconversion in Wolbachia pipientis subsp. Culex pipiens (strain wPip)

Class: One-carbon metabolism

Member: Bifunctional protein FolD, gene folD (WP0744), UniProt B3CLT4, EC 1.5.1.5, 3.5.4.9
  (6R)-5,10-methylene-5,6,7,8-tetrahydrofolate + NADP(+) = (6R)-5,10-methenyltetrahydrofolate + NADPH [RHEA:22812]
  (6R)-5,10-methenyltetrahydrofolate + H2O = (6R)-10-formyltetrahydrofolate + H(+) [RHEA:23700]
  Function: Catalyzes the oxidation of 5,10-methylenetetrahydrofolate to 5,10-methenyltetrahydrofolate and then the hydrolysis of 5,10-methenyltetrahydrofolate to 10-formyltetrahydrofolate.
  Evidence for the pathway: by sequence model
Member: Serine hydroxymethyltransferase, gene glyA (WP0836), UniProt B3CM26, EC 2.1.2.1
  (6R)-5,10-methylene-5,6,7,8-tetrahydrofolate + glycine + H2O = (6S)-5,6,7,8-tetrahydrofolate + L-serine [RHEA:15481]
  Cofactors: pyridoxal 5'-phosphate
  Location: Cytoplasm
  Function: Catalyzes the reversible interconversion of serine and glycine with tetrahydrofolate (THF) serving as the one-carbon carrier. This reaction serves as the major source of one-carbon groups required for the biosynthesis of purines, thymidylate, methionine, and other important biomolecules. Also exhibits THF-independent aldolase activity toward beta-hydroxyamino acids, producing glycine and aldehydes, via a retro-aldol mechanism.
  Evidence for the pathway: by sequence model
